A microbial biotransformation rule
Aerobic Likelihood: Neutral
EAWAG-BBD Reaction(s):
- Benzothiophene (c1cc2ccccc2s1) + O2 + NADH => Benzothiophene-S-oxide (O=s1ccc2ccccc12) + OH- + NAD+; catalysed by benzothiophene monooxygenase (EC 1.14.13.-); reference: Konishi J, Ishii Y, Onaka T, Maruhashi K. Appl Microbiol Biotechnol (2002) 60(1-2): 128-33.
- Benzothiophene-S-oxide (O=s1ccc2ccccc12) + O2 + NADH => Benzothiophene-S,S-dioxide (O=S1(=O)C=Cc2ccccc12) + OH- + NAD+; catalysed by benzothiophene monooxygenase (EC 1.14.13.-); reference: Konishi J, Ishii Y, Onaka T, Maruhashi K. Appl Microbiol Biotechnol (2002) 60(1-2): 128-33.
- Benzyl sulfide (C(SCc1ccccc1)c1ccccc1) + O2 + NADH => Benzyl sulfoxide (O=S(Cc1ccccc1)Cc1ccccc1) + OH- + NAD+; catalysed by DBT monooxygenase (EC 1.14.13.-); reference: Lei B, Tu SC. J Bacteriol (1996) 178(19): 5699-705.
- Benzyl sulfide (C(SCc1ccccc1)c1ccccc1) + 1/2 O2 => Benzyl sulfoxide (O=S(Cc1ccccc1)Cc1ccccc1); catalysed by laccase (EC 1.10.3.2); reference: Van Hamme JD, Wong ET, Dettman H, Gray MR, Pickard MA. Appl Environ Microbiol (2003) 69(2): 1320-4.
- Dibenzothiophene (c1ccc2c(c1)sc1ccccc21) + O2 + NADH => Dibenzothiophene-5-oxide (O=s1c2ccccc2c2ccccc12) + OH- + NAD+; catalysed by DBT monooxygenase (EC 1.14.13.-); reference: Gray KA, Pogrebinsky OS, Mrachko GT, Xi L, Monticello DJ, Squires CH. Nat Biotechnol (1996) 14(13): 1705-9.
- 2-(Methylthio)benzothiazole (CSc1nc2ccccc2s1) + O2 + 2e- + 2H+ => 2-(Methylsulfinyl)benzothiazole (CS(=O)c1nc2ccccc2s1) + H2O; catalysed by 2-(methylthio)benzothiazole monooxygenase (EC 1.14.-.-); reference: Reemtsma, T., Fiehn, O., Kalnowski, G., and Jekel, M. (1995). Microbial Transformations and Biological Effects of Fungicide-Derived Benzothiazoles Determined in Industrial Wastewater. Environmental Science Technology 29(2),478-485.
- Phorate (CCOP(=S)(OCC)SCSCC) + O2 + NAD(P)H + H+ => Phorate sulfoxide (CCOP(=S)(OCC)SCS(=O)CC) + H2O + NAD(P)+; catalysed by phorate monooxygenase (EC 1.14.13.-); reference: Rani R, Lal R, Kanade GS, Juwarkar A. Lett Appl Microbiol (2009) 49(1): 112-6.
Comments:
This rule is restricted to disubstituted sulfide and thioamide derivatives. Will handle aromatic compounds such as dibenzthiophene.
Similarities:
bt0327: Thioamide --> Thioamide S-oxide
Enzymes whose known reactions match this rule in silico (enviLink): laccase (EC 1.10.3.2); phorate monooxygenase (EC 1.14.13.-); assimilatory dimethylsulfide S-monooxygenase (EC 1.14.13.245); albendazole monooxygenase (EC 1.14.13.32).

Rule bt0162: disubstituted Sulfide -> disubstituted Sulfoxide.